# H (Eag) (TC 1.A.1.20)
Organism: Homo sapiens
Source: UniProt family, subfamily

Members (8):
KCNH1, KCNH2, KCNH3, KCNH4, KCNH5, KCNH6, KCNH7, KCNH8